MNXR200257: reaction in the MetaNetX namespace

Reaction: malonyl-CoA + [CorK polyketide synthase] intermediate II + 3 H(+) + 2 NADPH = CO2 + [CorK polyketide synthase] intermediate III + 2 NADP(+) + CoA + H2O
Mass and charge balanced.
Compounds:
- malonyl-CoA (MNXM1106093; chebi:57384), C24H33N7O19P3S, charge -5, SMILES CC(C)(COP(=O)([O-])OP(=O)([O-])OC[C@H]1O[C@@H](N2C=NC3=C2N=CN=C3N)[C@H](O)[C@@H]1OP(=O)([O-])[O-])[C@@H](O)C(=O)NCCC(=O)NCCSC(=O)CC(=O)[O-]
- [CorK polyketide synthase] intermediate II (MNXM1562807; metacycM:CorK-Intermediate-II), C18H29N3O9PS*2, charge -1, SMILES [*]N[C@@H](COP(=O)([O-])OCC(C)(C)[C@@H](O)C(=O)NCCC(=O)NCCSC(=O)/C=C/C)C([*])=O
- H(+) (MNXM1; mnx:PROTON), H, charge 1, SMILES [H+]
- NADPH (MNXM738702; chebi:57783), C21H26N7O17P3, charge -4, SMILES NC(=O)C1=CN([C@@H]2O[C@H](COP(=O)([O-])OP(=O)([O-])OC[C@H]3O[C@@H](N4C=NC5=C4N=CN=C5N)[C@H](OP(=O)([O-])[O-])[C@@H]3O)[C@@H](O)[C@H]2O)C=CC1
- CO2 (MNXM13; chebi:16526), CO2, charge 0, SMILES O=C=O
- [CorK polyketide synthase] intermediate III (MNXM1562808; metacycM:CorK-Intermediate-III), C20H33N3O9PS*2, charge -1, SMILES [*]N[C@@H](COP(=O)([O-])OCC(C)(C)[C@@H](O)C(=O)NCCC(=O)NCCSC(=O)CC/C=C/C)C([*])=O
- NADP(+) (MNXM5; chebi:58349), C21H25N7O17P3, charge -3, SMILES NC(=O)C1=CC=C[N+]([C@@H]2O[C@H](COP(=O)([O-])OP(=O)([O-])OC[C@H]3O[C@@H](N4C=NC5=C4N=CN=C5N)[C@H](OP(=O)([O-])[O-])[C@@H]3O)[C@@H](O)[C@H]2O)=C1
- CoA (MNXM727276; chebi:57287), C21H32N7O16P3S, charge -4, SMILES CC(C)(COP(=O)([O-])OP(=O)([O-])OC[C@H]1O[C@@H](N2C=NC3=C2N=CN=C3N)[C@H](O)[C@@H]1OP(=O)([O-])[O-])[C@@H](O)C(=O)NCCC(=O)NCCS
- H2O (WATER; mnx:WATER), H2O, charge 0, SMILES [H]O[H]

The same reaction in each source database:
- MetaCyc RXN-23751: [CorK polyketide synthase] intermediate II + malonyl-CoA + 2 NADPH + 3 H+ => [CorK polyketide synthase] intermediate III + coenzyme A + CO2 + H2O + 2 NADP+
